Review of Herbal Medicine-Based Phytochemical of Garcinia as Molecular Therapy for Breast Cancer
A Review of Herbal Medicine-Based Phytochemical of Garcinia as Molecular Therapy for Breast Cancer. Komang Suma Triyasa, et al. Drug Des Devel Ther. 2022;16:3573-3588. PMC9554952, F4

Cell growth and survival. Mechanism phytochemical of Garcinia affected in ras/raf/MEK, akt/mTOR, and JAK/STAT3 pathway.

Possible Homo sapiens genes, matched automatically to the figure's text: EGFR, RHEB, PTEN, PDK1, TSC2, TSC1, STAT3
